RHEA:71307: L-valine(out) + chloride(out) + 2 Na(+)(out) = L-valine(in) + chloride(in) + 2 Na(+)(in)

Left side:
- L-valine [L-valine zwitterion] (outside): CHEBI:57762; formula C5H11NO2, charge 0; SMILES CC(C)[C@H]([NH3+])C(=O)[O-]
- chloride (outside): CHEBI:17996; formula Cl, charge -1; SMILES [Cl-]
- 2 x Na(+) [sodium(1+)] (outside): CHEBI:29101; formula Na, charge 1; SMILES [Na+]
Right side:
- L-valine [L-valine zwitterion] (inside): CHEBI:57762; formula C5H11NO2, charge 0; SMILES CC(C)[C@H]([NH3+])C(=O)[O-]
- chloride (inside): CHEBI:17996; formula Cl, charge -1; SMILES [Cl-]
- 2 x Na(+) [sodium(1+)] (inside): CHEBI:29101; formula Na, charge 1; SMILES [Na+]
Reaction SMILES (left to right): CC(C)[C@H]([NH3+])C(=O)[O-].[Cl-].[Na+].[Na+]>>CC(C)[C@H]([NH3+])C(=O)[O-].[Cl-].[Na+].[Na+]
Status: approved, transport across a membrane, chemically balanced.

Enzymes curated in Swiss-Prot (4 proteins, 3 organisms):
- Homo sapiens (Human): SLC6A14, Sodium- and chloride-dependent neutral and basic amino acid transporter B(0+) (Q9UN76; experimental; PMID:10446133)
- Mus musculus (Mouse): Slc6a18, Sodium-dependent neutral amino acid transporter B(0)AT3 (O88576; experimental; PMID:19478081); Slc6a14, Sodium- and chloride-dependent neutral and basic amino acid transporter B(0+) (Q9JMA9; by similarity)
- Rattus norvegicus (Rat): Slc6a18, Sodium-dependent neutral amino acid transporter B(0)AT3 (Q62687; by similarity)

Literature: PMID:10446133, PMID:11846403
